Organism: Homo sapiens
Assembly: Homotetramer

Components:
- beta-D-fructofuranose 1,6-bisphosphate (CHEBI:28013)
- PKLR (Pyruvate kinase PKLR, UniProt P30613-1), 4 copies

Disease: Pyruvate kinase hyperactivity (PKHYP) [MIM:102900]: Autosomal dominant phenotype characterized by increase of red blood cell ATP.; Pyruvate kinase deficiency of red cells (PKRD) [MIM:266200]: A frequent cause of hereditary non-spherocytic hemolytic anemia. Clinically, pyruvate kinase-deficient patients suffer from a highly variable degree of chronic hemolysis, ranging from severe neonatal jaundice and fatal anemia at birth, severe transfusion-dependent chronic hemolysis, moderate hemolysis with exacerbation during infection, to a fully compensated hemolysis without apparent anemia.
EC: 2.7.1.40
Rhea reactions: RHEA:18157
Evidence: physical interaction evidence used in manual assertion (ECO:0000353); wwpdb:2vgb

Complex: PKR pyruvate kinase complex
Complex Portal accession: CPX-3095
Also called: R-PYK pyruvate kinase complex

A pyruvate kinase that catalyzes the phosphotransfer reaction between phosphoenolpyruvate (PEP, CHEBI:18021) and ADP (CHEBI:16761), producing pyruvate (CHEBI:15361) and ATP (CHEBI:15422), the final step in glycolysis. Provides key regulation for maintaining the balance between gluconeogenesis and glycolysis. Expressed exclusively in red cells.

Properties: Allosterically activated by fructose 1,6-bisphosphate (FBP, CHEBI:28013) and low pH. Allosterically inhibited by ATP, alanine, and phenylalanine.

Gene Ontology: pyruvate kinase activity (GO:0004743); glycolytic process (GO:0006096); pyruvate kinase complex (GO:1902912)